Pentose Phosphate Pathway in Yersinia pestis CO92
Subsystem of iPC815, a genome-scale metabolic model of Yersinia pestis CO92. It holds 10 reactions and 10 genes.

1. Glucose 6-phosphate dehydrogenase, EC 1.1.1.363, 1.1.1.49
   D-Glucose 6-phosphate + NADP+ ⇌ 6-phospho-D-glucono-1,5-lactone + H+ + NADPH  (cytosol)
   Genes: zwf

2. 6-phosphogluconolactonase, EC 3.1.1.31
   6-phospho-D-glucono-1,5-lactone + H2O → 6-Phospho-D-gluconate + H+  (cytosol)
   Genes: pgl

3. 6-phosphogluconate dehydratase, EC 4.2.1.12
   6-Phospho-D-gluconate → 2-Dehydro-3-deoxy-D-gluconate 6-phosphate + H2O  (cytosol)
   Genes: edd

4. 2-dehydro-3-deoxy-phosphogluconate aldolase, EC 4.1.2.14, 4.1.2.55
   2-Dehydro-3-deoxy-D-gluconate 6-phosphate → Glyceraldehyde 3-phosphate + Pyruvate  (cytosol)
   Genes: YPO_RS11335

5. Transaldolase, EC 2.2.1.2
   Glyceraldehyde 3-phosphate + Sedoheptulose 7-phosphate ⇌ D-Erythrose 4-phosphate + D-Fructose 6-phosphate  (cytosol)
   Genes: tal

6. Transketolase, EC 2.2.1.1
   D-Erythrose 4-phosphate + D-Xylulose 5-phosphate ⇌ D-Fructose 6-phosphate + Glyceraldehyde 3-phosphate  (cytosol)
   Genes: tkt

7. Transketolase, EC 2.2.1.1
   Alpha-D-Ribose 5-phosphate + D-Xylulose 5-phosphate ⇌ Glyceraldehyde 3-phosphate + Sedoheptulose 7-phosphate  (cytosol)
   Genes: tkt

8. Phosphogluconate dehydrogenase, EC 1.1.1.44, 1.1.1.351
   6-Phospho-D-gluconate + NADP+ → CO2 + NADPH + D-Ribulose 5-phosphate  (cytosol)
   Genes: gndA

9. Ribulose 5-phosphate 3-epimerase, EC 5.1.3.1
   D-Ribulose 5-phosphate ⇌ D-Xylulose 5-phosphate  (cytosol)
   Genes: rpe

10. Ribose-5-phosphate isomerase, EC 5.3.1.6
   Alpha-D-Ribose 5-phosphate ⇌ D-Ribulose 5-phosphate  (cytosol)
   Genes: rpiA or rpiB